Coenzyme A biosynthesis in Bifidobacterium longum (strain NCC 2705)

Class: Cofactor biosynthesis

Sub-pathway: CoA from (R)-pantothenate
Step 1 of 5: Type III pantothenate kinase, gene coaX (BL1162), UniProt Q8G558, EC 2.7.1.33
  (R)-pantothenate + ATP = (R)-4'-phosphopantothenate + ADP + H(+) [RHEA:16373]
  Cofactors: NH4(+), K(+)
  Location: Cytoplasm
  Function: Catalyzes the phosphorylation of pantothenate (Pan), the first step in CoA biosynthesis.
  Evidence for the pathway: by sequence model
Step 4 of 5: Phosphopantetheine adenylyltransferase, gene coaD (BL0291), UniProt Q8G7H5, EC 2.7.7.3
  (R)-4'-phosphopantetheine + ATP + H(+) = 3'-dephospho-CoA + diphosphate [RHEA:19801]
  Cofactors: Mg(2+)
  Location: Cytoplasm
  Function: Reversibly transfers an adenylyl group from ATP to 4'-phosphopantetheine, yielding dephospho-CoA (dPCoA) and pyrophosphate.
  Evidence for the pathway: by sequence model
Step 5 of 5: Dephospho-CoA kinase, gene coaE (BL0991), UniProt Q8G5L8, EC 2.7.1.24
  3'-dephospho-CoA + ATP = ADP + CoA + H(+) [RHEA:18245]
  Location: Cytoplasm
  Function: Catalyzes the phosphorylation of the 3'-hydroxyl group of dephosphocoenzyme A to form coenzyme A.
  Evidence for the pathway: by sequence model
